# Zinc finger MIZ domain-containing protein 1 (gene ZMIZ1, UniProt Q9ULJ6, HMDBP14496); also called PIAS-like protein Zimp10, Retinoic acid-induced protein 17

Organism: Homo sapiens
Specific function: Acts as transcriptional coactivator. Increases ligand-dependent transcriptional activity of AR and promotes AR sumoylation. The stimulation of AR activity is dependent upon sumoylation (PubMed:14609956, PubMed:26522984). Also functions as a transcriptional coactivator in the TGF-beta signaling pathway by increasing the activity of the SMAD3/SMAD4 transcriptional complex (PubMed:16777850). Involved in transcriptional activation of a subset of NOTCH1 target genes including MYC. Involved in thymocyte and T cell development (By similarity). Involved in the regulation of postmitotic positioning of pyramidal neurons in the developing cerebral cortex (PubMed:30639322).
Domains: zf-MIZ (PF02891), Zmiz1_N (PF18028)

## Associated metabolites
TGF-beta

## Gene Ontology
Biological process: heart morphogenesis; developmental growth; in utero embryonic development; regulation of transcription from RNA polymerase II promoter; artery morphogenesis; positive regulation of transcription from RNA polymerase II promoter; positive regulation of fibroblast proliferation; transforming growth factor beta receptor signaling pathway; positive regulation of Notch signaling pathway; cell aging; androgen receptor signaling pathway; chromatin-mediated maintenance of transcription; vasculogenesis; positive regulation of T cell differentiation; SMAD protein signal transduction; pyramidal neuron migration; positive regulation of nucleic acid-templated transcription; regulation of protein sumoylation; vitellogenesis
Cellular component: cytosol; cytoplasm; nucleus; nucleoplasm
Molecular function: zinc ion binding; transcription coactivator activity; ligand-dependent nuclear receptor transcription coactivator activity; SMAD binding

## References
PMID 15164054, PMID 16959974, PMID 10574462, PMID 14609956, PMID 28112733, PMID 25218447, PMID 25772364, PMID 25755297, PMID 16777850, PMID 30639322, PMID 26522984